Regulator: NFKB1 (nuclear factor kappa B subunit 1) (part 1 of 7)
Species: Homo sapiens
Database: CollecTRI2
Regulator class: DNA-binding transcription factor
Content: signed links from curated resources and from text mining of abstracts (ExTRI2); counts in brackets are statements of an increase or a decrease

Activated targets (1759):
- AADAC: ExTRI2; PMID 30825385
- ABCB1: ExTRI2, TRRUST, TFactS, DoRothEA_A (111 up, 27 down); PMID 19763573, 12527911, 18234965, 29693201, 20858479, 29456667, 32299816, 28771725 and 117 more
- ABCB4: ExTRI2 (3 up, 0 down); PMID 24948812, 11960367, 20051532
- ABCC1: ExTRI2 (8 up, 0 down); PMID 29115482, 27878697, 34933679, 19856104, 33775688, 37303491
- ABCC2: ExTRI2 (8 up, 4 down); PMID 24948812, 26292095, 23381786, 25890497, 33461143, 31976833, 29643332, 28216505 and 2 more
- ABCC8: ExTRI2 (2 up, 0 down); PMID 37848729, 29617457
- ABCG2 (ATP binding cassette subfamily G member 2 (JR blood group)): ExTRI2, TRRUST (21 up, 2 down); PMID 10342828, 27264047, 29274627, 20705611, 33773562, 20600004, 23381786, 25139413 and 9 more
- ACAT1: ExTRI2 (4 up, 0 down); PMID 27004848, 19189937, 25522268
- ACE2: ExTRI2 (6 up, 3 down); PMID 34171382, 32913304, 33747178, 34867400, 35817244, 32463098
- ACHE: ExTRI2 (2 up, 0 down); PMID 33163344, 35129858
- ACIN1: ExTRI2; PMID 19615784
- ACKR3: ExTRI2 (6 up, 0 down); PMID 23352615, 24325913, 19623653, 20887389, 35165253
- ACLY: ExTRI2 (3 up, 0 down); PMID 33204395, 31150280, 34831186, 34122722
- ACOD1: ExTRI2 (3 up, 0 down); PMID 35586249, 32601305, 37115931
- ACP3: ExTRI2 (2 up, 0 down); PMID 15240830, 23698773
- ACP5: ExTRI2, TFactS (3 up, 0 down); PMID 33756295, 23178987, 38014468, 36462163
- ACSL1: ExTRI2 (3 up, 0 down); PMID 36054206, 28359761
- ACSL3: ExTRI2; PMID 37920878
- ACSS3: ExTRI2; PMID 37920878
- ACTA1: ExTRI2 (10 up, 1 down); PMID 18790992, 31088682, 36852808, 28339089, 37394155, 36615756, 25749779, 36442621 and 4 more
- ACTA2: ExTRI2 (4 up, 2 down); PMID 26722396, 31797546, 17640975, 26845355, 32070876, 26940740, 34379869
- ACTN1: ExTRI2; PMID 33039053, 25844669
- ACTN4: ExTRI2 (2 up, 0 down); PMID 29706658, 30879239, 35756932
- ADAM12: ExTRI2 (7 up, 0 down); PMID 20688878, 20176000
- ADAM17: ExTRI2 (8 up, 0 down); PMID 30709842, 26514426, 37185939, 24196392, 15647744, 17999917
- ADAM9: ExTRI2; PMID 32210761
- ADAMTS13: NTNU Curated (2 up, 0 down); PMID 23212617
- ADAMTS4: ExTRI2 (23 up, 0 down); PMID 37216221, 25494317, 37662374, 23602832, 37354697, 18050214, 26438479, 16798739 and 11 more
- ADAMTS5: ExTRI2 (14 up, 1 down); PMID 28570296, 31840212, 25494317, 31497227, 26438479, 23963448, 16798739, 33155655 and 7 more
- ADAMTS7: ExTRI2 (3 up, 0 down); PMID 27516213, 23928557
- ADAMTS9: ExTRI2 (4 up, 1 down); PMID 25760020, 23175174
- ADGRE5: ExTRI2 (2 up, 0 down); PMID 30622051
- ADH1A: ExTRI2; PMID 37806378
- ADH5: ExTRI2 (2 up, 0 down); PMID 24654711
- ADIPOQ: ExTRI2 (6 up, 0 down); PMID 28946816, 29509263, 19109202, 19013780, 26656720, 26687459, 29037210, 20581092
- ADM: ExTRI2; PMID 16533170
- ADORA1: ExTRI2, TRRUST, TFactS, DoRothEA_A (5 up, 0 down); PMID 9547356, 17350174, 22131942
- ADORA2A: ExTRI2, TRRUST (8 up, 0 down); PMID 17082635, 17869311, 24124453, 19477908, 33233484, 23328845, 16022683
- ADORA3: ExTRI2, TRRUST (5 up, 0 down); PMID 17216675, 19426966, 19639290, 18636149
- ADRB2: ExTRI2 (2 up, 0 down); PMID 11597920
- AGER: ExTRI2, TRRUST, DoRothEA_A (40 up, 0 down); PMID 18622638, 19616578, 31629469, 21126167, 25832424, 26768594, 15893388, 15878629 and 27 more
- AGGF1: ExTRI2 (4 up, 0 down); PMID 29641288
- AGPS (alkylglycerone phosphate synthase): ExTRI2; PMID 29805677
- AGT: ExTRI2, HTRI, TRRUST, NTNU Curated, DoRothEA_A (18 up, 0 down); PMID 10628750, 8613256, 16037294, 23407882, 21282554, 19193728, 2174352, 25148826 and 9 more
- AGTR1: ExTRI2 (16 up, 0 down); PMID 30537127, 24244341, 37917764, 11034947, 27208880, 25198883, 36327673, 24336063 and 3 more
- AGTRAP: ExTRI2 (4 up, 0 down); PMID 20554912, 24218433
- AHR: ExTRI2 (6 up, 1 down); PMID 24236236, 24302727, 30283437, 34160206, 32678826, 11470802
- AHRR: ExTRI2, TFactS; PMID 11423533
- AHSG: ExTRI2 (9 up, 1 down); PMID 20482516, 23948064, 36569120, 31246318, 28797566, 29763604
- AICDA: ExTRI2 (35 up, 1 down); PMID 17242162, 14978013, 30333118, 23181381, 17404578, 25849121, 18691581, 20878190 and 19 more
- AIF1: ExTRI2 (4 up, 0 down); PMID 21479220, 31461951, 29361881
- AIM2: ExTRI2 (4 up, 0 down); PMID 29844574, 29510138, 34006824, 36417102, 27058421
- AIRE: ExTRI2 (4 up, 0 down); PMID 10203942, 26364592, 26643138, 27011037
- AKIP1: ExTRI2 (2 up, 0 down); PMID 23604637, 32401379
- AKIRIN2: ExTRI2; PMID 35413928
- AKR1B1: ExTRI2, TFactS (8 up, 0 down); PMID 14576180, 18588981, 18325349, 10075698, 15928807, 21355597
- AKR7A2: ExTRI2; PMID 30817976
- AKT1: ExTRI2, TRRUST, TFactS, DoRothEA_A (38 up, 8 down); PMID 18031796, 33028811, 17537803, 27415427, 33648290, 23205493, 34007158, 26453509 and 50 more
- AKT2: ExTRI2, TRRUST (2 up, 2 down); PMID 20514445, 12048203, 27825087, 30980807
- AKT3 (AKT serine/threonine kinase 3): ExTRI2; PMID 31383783
- ALCAM: ExTRI2 (4 up, 1 down); PMID 21572107, 21508219, 27252538, 31883226, 27494849
- ALDH1A2: ExTRI2; PMID 18495959, 29074539
- ALDH1L2: ExTRI2; PMID 35597868
- ALKBH5: ExTRI2; PMID 34631277
- ALOX15: ExTRI2 (2 up, 0 down); PMID 27594770, 11225735
- ALOX5 (arachidonate 5-lipoxygenase): ExTRI2, TRRUST (10 up, 1 down); PMID 15517885, 25954132, 20554538, 22355367, 16387690, 23720274, 20187708, 16689995 and 1 more
- ALOX5AP: ExTRI2, HTRI, TRRUST, DoRothEA_A (6 up, 0 down); PMID 15625306, 20194722, 18945963
- ALPL: ExTRI2; PMID 27441657
- ALPP: ExTRI2 (9 up, 4 down); PMID 24810405, 16728240, 29442020, 20004646, 25798067, 35062861, 32722241, 22738794 and 2 more
- ALX4: ExTRI2; PMID 33304758
- AMH: ExTRI2, TRRUST, DoRothEA_A (4 up, 1 down); PMID 15383177, 12917325, 21693691
- ANG: ExTRI2 (5 up, 0 down); PMID 22396537, 35955934, 18310225, 23843609, 31308149
- ANGPT1: ExTRI2 (2 up, 0 down); PMID 15694363, 22508858
- ANGPT2: ExTRI2 (2 up, 0 down); PMID 10708557, 25779598, 37475697, 36184060
- ANGPTL2: ExTRI2; PMID 31214838
- ANGPTL4 (angiopoietin like 4): ExTRI2 (3 up, 0 down); PMID 30518876, 35224159, 23443317
- ANKRD2: ExTRI2 (2 up, 0 down); PMID 20442316
- ANXA1: ExTRI2 (3 up, 1 down); PMID 22613333, 28285358, 29705927, 18684973
- ANXA2: ExTRI2; PMID 31695759, 22069124
- ANXA4 (annexin A4): ExTRI2; PMID 33761465, 12960510
- ANXA5: ExTRI2; PMID 29520611
- APC (APC regulator of Wnt signaling pathway): ExTRI2; PMID 26381186, 12574341
- APEX1: ExTRI2 (5 up, 0 down); PMID 33410354, 37364176, 23525727, 10932159, 15539619, 24659138, 11420300
- APOA4 (apolipoprotein A4): ExTRI2; PMID 28821873
- APOB: ExTRI2; PMID 26059504
- APOBEC2: ExTRI2; PMID 16427049
- APOBEC3A: ExTRI2; PMID 34389714
- APOBEC3B (apolipoprotein B mRNA editing enzyme catalytic subunit 3B): ExTRI2 (13 up, 0 down); PMID 34704004, 27577680, 26420215, 33323971, 30631898, 36766673
- APOC3: ExTRI2, TFactS (3 up, 3 down); PMID 16771709, 8036173, 11229886, 31912930, 37902017
- APOH: ExTRI2 (2 up, 0 down); PMID 20665665
- APP: ExTRI2 (36 up, 6 down); PMID 9361293, 20201822, 19422822, 10777610, 21738321, 22654105, 33958632, 12675907 and 29 more
- AQP1: ExTRI2 (4 up, 1 down); PMID 35458572, 24028651, 29301341
- AQP4: ExTRI2 (9 up, 0 down); PMID 26546505, 32182968, 35260880, 35982135, 26119880, 21204635, 35088218
- AQP8: ExTRI2; PMID 32705263
- AQP9: ExTRI2 (3 up, 0 down); PMID 33414706, 35210992
- AR: ExTRI2, TRRUST, TFactS, GEREDB, DoRothEA_A (23 up, 9 down); PMID 15517885, 16619263, 12165860, 26152187, 19628766, 17975021, 12706288, 34984192 and 21 more
- AREG: ExTRI2, TFactS; PMID 22451941, 24196392
- ARG1: ExTRI2 (2 up, 1 down); PMID 32391436, 30084534, 38043934, 33828480
- ARG2: ExTRI2; PMID 33483748
- ARHGEF26: ExTRI2; PMID 26764186
- ARID5A: ExTRI2; PMID 28168301, 31867000
- ARL2BP (ARF like GTPase 2 binding protein): ExTRI2 (3 up, 0 down); PMID 27147748
- ARNT: ExTRI2; PMID 29926531
- ASB2: ExTRI2; PMID 34763718
- ASB4: ExTRI2; PMID 21506136
- ASCL1: ExTRI2; PMID 32376950
- ASPH: ExTRI2; PMID 15798210
- ASPN: ExTRI2; PMID 34379869
- ASPRV1: ExTRI2 (2 up, 0 down); PMID 29352261
- ATF2: ExTRI2 (2 up, 0 down); PMID 18752500, 30763583
- ATF3: ExTRI2, TRRUST, DoRothEA_A (2 up, 1 down); PMID 24100018, 29476964, 15199129, 23896517, 33299340
- ATF5: ExTRI2 (2 up, 0 down); PMID 36621538, 18832568
- ATF6: ExTRI2; PMID 17307147
- ATG12: ExTRI2; PMID 34439521
- ATG14: ExTRI2; PMID 34439521
- ATG3: ExTRI2; PMID 30081297
- ATG5: ExTRI2 (2 up, 0 down); PMID 34658787, 32666312, 29852453, 31837323, 33093650, 34410580
- ATG7: ExTRI2; PMID 30081297
- ATL1: ExTRI2; PMID 26940740
- ATM: ExTRI2 (4 up, 1 down); PMID 19502793, 22096476, 25661319, 29678153, 21908405
- ATP2A3: ExTRI2; PMID 29279319
- ATP6AP2 (ATPase H+ transporting accessory protein 2): ExTRI2 (4 up, 0 down); PMID 29021196, 23734002
- AXL: ExTRI2; PMID 17440102
- B2M: ExTRI2, TRRUST, TFactS, GEREDB, DoRothEA_A (5 up, 0 down); PMID 12480693, 2196446, 15185841
- B3GAT2: ExTRI2; PMID 15090468
- B3GNT5: ExTRI2; PMID 26144047
- B4GALNT1: ExTRI2; PMID 36402996
- BAALC: ExTRI2; PMID 24736457
- BACE1: ExTRI2, TRRUST (46 up, 14 down); PMID 17385716, 24874077, 29961672, 20211007, 30411846, 34951366, 32920833, 23951005 and 33 more
- BACE2: ExTRI2; PMID 31856384
- BACH2: ExTRI2 (2 up, 0 down); PMID 26522720
- BAG3: ExTRI2 (9 up, 0 down); PMID 7207509, 22020323, 27075172, 22302993, 29962275
- BAG4: ExTRI2; PMID 11225847, 19843862
- BAK1: ExTRI2 (3 up, 0 down); PMID 17991745, 23140284
- BANP: ExTRI2; PMID 18981184
- BATF: ExTRI2 (4 up, 0 down); PMID 36982699, 10429136, 15226448, 11279141
- BAX: ExTRI2, TRRUST (40 up, 30 down); PMID 18158998, 20056115, 12065643, 11928223, 23334076, 35529858, 34434269, 11420692 and 81 more
- BBC3: ExTRI2 (33 up, 1 down); PMID 19444283, 24065225, 27338072, 15102862, 32080167, 30524942, 23945234, 30185800 and 17 more
- BCAR1: ExTRI2; PMID 23287717
- BCCIP: ExTRI2; PMID 18440304
- BCL10 (BCL10 immune signaling adaptor): ExTRI2 (6 up, 0 down); PMID 22579587, 16280327, 20235165, 19709433, 10187770, 34375914, 18628489, 23661444 and 1 more
- BCL11B: ExTRI2; PMID 25613934
- BCL2: ExTRI2, TRRUST, TFactS, NTNU Curated, DoRothEA_A (24 up, 3 down); PMID 14978135, 18158998, 19259124, 20446017, 21503108, 12032828, 15120608, 18031796 and 32 more
- BCL2A1: ExTRI2, HTRI, TRRUST, TFactS, DoRothEA_A (47 up, 4 down); PMID 15592513, 11880364, 12665576, 19343319, 10733571, 17000776, 10049353, 34572895 and 59 more
- BCL2L1 (BCL2 like 1): ExTRI2, TRRUST, TFactS, DoRothEA_A (244 up, 14 down); PMID 12226754, 14978135, 15756023, 15856023, 15986355, 16904634, 18223231, 20066113 and 349 more
- BCL2L12: ExTRI2; PMID 17431130
- BCL2L15: ExTRI2; PMID 23103562
- BCL2L2: ExTRI2 (3 up, 0 down); PMID 16924235, 15611130, 36853387
- BCL3: ExTRI2, TRRUST, DoRothEA_A (20 up, 1 down); PMID 11387332, 14530344, 18815299, 29973688, 12586626, 25089799, 12902482, 17963943 and 8 more
- BCLAF1: ExTRI2 (3 up, 1 down); PMID 26794446, 29969367, 21454709
- BDKRB1: ExTRI2, TRRUST, TFactS (12 up, 0 down); PMID 15705059, 9593764, 22092568, 29574744, 10614986, 12063295, 19661485
- BDNF: ExTRI2 (28 up, 5 down); PMID 17727632, 18445478, 28615695, 29844123, 28771341, 16337157, 19735291, 33951907 and 23 more
- BECN1: ExTRI2 (19 up, 3 down); PMID 21567392, 25239807, 25895124, 19289499, 37442494, 22899934, 34439521, 30430397 and 17 more
- BGN: ExTRI2, TRRUST (8 up, 0 down); PMID 15536164, 26550454, 35008869, 9224513, 35743123
- BHLHE40: NTNU Curated; PMID 22967044
- BID: ExTRI2; PMID 19960011, 20576605, 12063557
- BIN1: ExTRI2; PMID 10036185
- BIRC2: ExTRI2, TRRUST, SIGNOR, DoRothEA_A (57 up, 2 down); PMID 12010810, 15756023, 18566231, 12687011, 15050749, 16453001, 17673602, 20103608 and 92 more
- BIRC3: ExTRI2, TRRUST, SIGNOR, DoRothEA_A (131 up, 5 down); PMID 10733571, 11297551, 11880364, 12010810, 19343319, 15231833, 15723831, 18566231 and 174 more
- BIRC5: ExTRI2, TRRUST, DoRothEA_A (16 up, 2 down); PMID 17553314, 14739605, 20126979, 21219576, 28139689, 24804677, 15880597, 15729715 and 18 more
- BIRC6: ExTRI2; PMID 23103562
- BIRC7: ExTRI2; PMID 27448305, 24925528, 28617432, 27357419, 26286834
- BLK: ExTRI2, TFactS (2 up, 0 down); PMID 19351960, 9660839, 24091983, 22696686
- BMI1: ExTRI2 (8 up, 0 down); PMID 17148591, 26370441, 24572994, 29917185, 25749383, 30606669, 30286469
- BMP2: ExTRI2, TRRUST (49 up, 0 down); PMID 16835229, 12759356, 19140318, 23928875, 15851600, 18942118, 26308798, 21325271 and 23 more
- BMP4: ExTRI2, SIGNOR (7 up, 6 down); PMID 17350185, 22595769, 22441665, 12579020, 17213286, 27144394, 29434762, 18942118 and 1 more
- BMP6: ExTRI2; PMID 24518599
- BMP7: ExTRI2; PMID 28885620
- BPIFA1: ExTRI2 (4 up, 1 down); PMID 23285237, 21054862
- BRCA1: ExTRI2, DoRothEA_A (2 up, 1 down); PMID 24040035, 19934314, 29852322
- BRCA2: ExTRI2, HTRI, TRRUST, TFactS, DoRothEA_A (7 up, 0 down); PMID 10961992, 34952473, 10760591, 18990703
- BRD2: ExTRI2; PMID 30300821
- BRD4: ExTRI2 (4 up, 1 down); PMID 35002741, 32527308, 30321559, 30300821, 29415456, 27793799
- BRINP3: ExTRI2; PMID 25251368
- BSG: ExTRI2 (15 up, 0 down); PMID 29154780, 20451562, 16002723, 22140092, 20810913, 34440867, 21327328, 28261097 and 3 more
- BST2: ExTRI2 (3 up, 0 down); PMID 7159099, 31556466
- BTG2 (BTG anti-proliferation factor 2): ExTRI2, TRRUST (5 up, 1 down); PMID 17363596, 23876794, 31489800, 15378000, 29191014, 28251885, 24981574, 34217312 and 1 more
- BTK: ExTRI2 (7 up, 0 down); PMID 18292289, 19290921, 15501956, 24357726, 26254443, 19606213
- BTRC: ExTRI2 (4 up, 0 down); PMID 34197030, 27476970, 19843862
- C16orf82: ExTRI2 (2 up, 0 down); PMID 37086012
- C2CD4A: ExTRI2; PMID 15527968
- C3 (complement C3): ExTRI2 (3 up, 0 down); PMID 30246940, 32238563, 30525075, 37249005, 25533482
- C3AR1: ExTRI2; PMID 35837068
- C5AR1: ExTRI2 (2 up, 0 down); PMID 33197304, 37323177
- C9orf72: ExTRI2; PMID 29055436
- CACNA1H: ExTRI2; PMID 25573237
- CADM1: ExTRI2 (4 up, 0 down); PMID 30837480, 24722448
- CALB1: ExTRI2; PMID 10414954
- CALCA: ExTRI2 (6 up, 0 down); PMID 21352816, 32276265, 15319367, 17481780, 20141542, 38177990
- CALM3 (calmodulin 3): ExTRI2 (6 up, 0 down); PMID 16249517, 20164172, 7513430, 33710297, 17657162, 30388208
- CALR: ExTRI2; PMID 29679556
- CAMP: ExTRI2 (16 up, 0 down); PMID 28872665, 23856934, 19439978, 33810460, 23230267, 29672953, 26113114, 33509002 and 3 more
- CAPN2: ExTRI2; PMID 22069124
- CAPN6: ExTRI2; PMID 37243758
- CARD10: ExTRI2; PMID 34190011, 24985472
- CARD11: ExTRI2; PMID 26546572, 29891112, 22397314, 28115366, 30071522, 36446869
- CARD8: ExTRI2, TRRUST; PMID 17878386
- CASP1 (caspase 1): ExTRI2 (23 up, 0 down); PMID 25907558, 35293848, 26174535, 37026001, 25815426, 32104285, 9218757, 34997266 and 17 more
- CASP14: ExTRI2; PMID 18424262
- CASP3: ExTRI2, TRRUST (30 up, 11 down); PMID 20056115, 25910628, 30655851, 31813339, 31864713, 20035051, 21751149, 33280472 and 47 more
- CASP4: ExTRI2 (6 up, 0 down); PMID 25695505, 28587409
- CASP5 (caspase 5): ExTRI2; PMID 21191419
- CASP9: ExTRI2, TRRUST (7 up, 2 down); PMID 20056115, 32225068, 31638199, 34910443, 27084536, 16716309, 16046551, 16098144
- CASR: ExTRI2 (2 up, 0 down); PMID 33259138, 24176760, 27563892
- CAST: ExTRI2 (6 up, 0 down); PMID 22288381, 23773963
- CAT: ExTRI2 (14 up, 1 down); PMID 11340302, 8625304, 21284490, 18992726, 10094826, 11728812, 37759979, 14669993 and 8 more
- CAV1: ExTRI2 (12 up, 2 down); PMID 37048092, 19308997, 18077459, 12213581, 36935311, 30707892, 27289030, 36327673 and 4 more
- CBR1: ExTRI2; PMID 28681587
- CBR3: ExTRI2; PMID 22425771
- CCDC50: ExTRI2; PMID 33536903
- CCK (cholecystokinin): TRRUST, TFactS; PMID 11022044, 10610
- CCL1: ExTRI2 (6 up, 0 down); PMID 19302817, 8207245, 33808264, 36912612, 17900530, 9163346
- CCL11: ExTRI2, HTRI, TRRUST, TFactS, CytReg, DoRothEA_A (43 up, 4 down); PMID 11076795, 16604092, 10586089, 14660485, 15972682, 16428072, 18714023, 35614068 and 29 more
- CCL13: ExTRI2, TRRUST; PMID 10049733, 22157716, 21778270
- CCL15: ExTRI2, CytReg (4 up, 0 down); PMID 16364464, 15179048
- CCL16: ExTRI2 (2 up, 0 down); PMID 28598999, 32319559
- CCL17 (C-C motif chemokine ligand 17): ExTRI2 (39 up, 3 down); PMID 33264064, 34208434, 32038772, 33652742, 18604255, 11306430, 28949055, 21116791 and 28 more
- CCL19: ExTRI2, TRRUST, CytReg (11 up, 0 down); PMID 20953353, 17182562, 12820969, 25656506, 19502791, 31523027, 22787206, 21368655 and 2 more
- CCL2: ExTRI2, HTRI, TRRUST, TFactS, CytReg, NTNU Curated, DoRothEA_A (23 up, 5 down); PMID 9388261, 10530453, 11512674, 12488502, 12647268, 16206198, 16764699, 20200316 and 31 more
- CCL20: ExTRI2, TRRUST, CytReg (108 up, 0 down); PMID 19939449, 22240809, 19303953, 11749970, 18089854, 25918170, 11581170, 19710093 and 86 more
- CCL21 (C-C motif chemokine ligand 21): ExTRI2 (2 up, 0 down); PMID 19502791, 33158173, 14617751, 22593548
- CCL22: ExTRI2, TRRUST, CytReg, DoRothEA_A (48 up, 5 down); PMID 17018379, 12820969, 21085923, 33264064, 16932746, 32278046, 33710805, 34208434 and 29 more
- CCL23 (C-C motif chemokine ligand 23): ExTRI2; PMID 17368823
- CCL25: ExTRI2 (2 up, 0 down); PMID 35782530, 21368655
- CCL27: ExTRI2, GEREDB (11 up, 0 down); PMID 15577845, 16978841, 15598438, 21993219, 16433680, 17581202, 16275389, 20883179
- CCL28: ExTRI2 (6 up, 0 down); PMID 15246961, 16581045, 31557129, 16290206, 16433680
- CCL3: ExTRI2, TRRUST, TFactS, CytReg, DoRothEA_A (8 up, 0 down); PMID 16982926, 11342414, 17707233, 11716760, 34669155, 33168738, 37055826, 9802985 and 1 more
- CCL4: ExTRI2, TRRUST, TFactS, GEREDB, DoRothEA_A (32 up, 1 down); PMID 11342414, 18270204, 27737814, 36881904, 12458047, 30964608, 29669317, 18199646 and 23 more
- CCL4L2: ExTRI2 (2 up, 0 down); PMID 19796012, 29806631
- CCL5: ExTRI2, TRRUST, TFactS, CytReg, DoRothEA_A (215 up, 7 down); PMID 11478739, 9120310, 11259372, 11389171, 11413310, 12122011, 19786024, 17065335 and 181 more
- CCL7: ExTRI2 (8 up, 1 down); PMID 18418217, 23374966, 12854631, 35470579, 18603409, 33889575
- CCL8: ExTRI2 (5 up, 1 down); PMID 36136589, 31229524, 31263103, 33741452, 17386409, 21778270
- CCN2: ExTRI2 (19 up, 7 down); PMID 20409024, 28798388, 20810452, 17965732, 19457704, 18037917, 23254997, 19764552 and 12 more
- CCN3: ExTRI2; PMID 31545412
- CCN4 (cellular communication network factor 4): ExTRI2; PMID 29689497
- CCNA2: ExTRI2 (3 up, 0 down); PMID 21764057, 36283853, 12640121
- CCNB1: ExTRI2, TRRUST (13 up, 2 down); PMID 11861406, 19610058, 28341744, 17409430, 17604336, 21901145, 25573280, 15517870 and 10 more
- CCNB2: ExTRI2; PMID 17452529, 28969015
- CCND1: ExTRI2, TRRUST, TFactS, NTNU Curated, DoRothEA_A (236 up, 24 down); PMID 10464245, 11861406, 15756023, 15856023, 17407600, 18341653, 19263436, 22306268 and 333 more
- CCND2: ExTRI2, TRRUST, DoRothEA_A (18 up, 0 down); PMID 21790895, 22859062, 18504428, 14978074, 11313274, 21637860, 28127258, 11314046 and 8 more
- CCND3: ExTRI2; PMID 19728335, 15561889, 23300567
- CCNE1: ExTRI2 (3 up, 0 down); PMID 25289861, 25732226, 29044221
- CCNE2: ExTRI2; PMID 23181557
- CCNL2: ExTRI2; PMID 17179947
- CCR1: ExTRI2 (3 up, 0 down); PMID 11967342, 17546589, 14764702
- CCR2: ExTRI2, TRRUST (13 up, 2 down); PMID 19156404, 26799633, 22207688, 24344240, 19166999, 35834956, 29258824, 28409543 and 5 more
- CCR3: ExTRI2, TRRUST (4 up, 1 down); PMID 16604092, 11694538
- CCR4: ExTRI2; PMID 31972002, 27356745, 28645139
- CCR5: ExTRI2, TRRUST (7 up, 0 down); PMID 12745546, 19469019, 9840284, 29794461, 36301668, 24576401, 18511806, 27743458
- CCR6: ExTRI2; PMID 25201147
- CCR7: ExTRI2, TRRUST, DoRothEA_A (30 up, 0 down); PMID 11830455, 19164127, 22158872, 12676792, 12208876, 17337767, 15226448, 21071608 and 17 more
- CCR8: ExTRI2 (2 up, 0 down); PMID 37935468, 33589525
- CCRL2: ExTRI2; PMID 22696441
- CD14 (CD14 molecule): ExTRI2 (9 up, 0 down); PMID 18180316, 34829669, 20092898, 23152895, 18703421, 11460313, 12482856, 25481858
- CD163: ExTRI2 (5 up, 0 down); PMID 34146541, 22807450, 33233484, 36857852, 35053345, 26970370
- CD200: ExTRI2 (4 up, 0 down); PMID 20833375, 26773707, 19386363
- CD209: ExTRI2; PMID 22675249, 12957386, 27792919
- CD226 (CD226 molecule): ExTRI2; PMID 29202043
- CD248 (CD248 molecule): ExTRI2; PMID 31746054
- CD274: ExTRI2 (122 up, 6 down); PMID 37124491, 35414780, 33324403, 22670772, 25844720, 35523402, 23585913, 35203471 and 100 more
- CD34: ExTRI2; PMID 21076069
- CD38: ExTRI2, TRRUST (14 up, 0 down); PMID 17322278, 18341691, 18441094, 31035088, 20736369, 35597525, 16571778, 22027397 and 8 more
- CD3E: ExTRI2; PMID 17195214
- CD3G: ExTRI2, TRRUST, GEREDB (2 up, 0 down); PMID 16219537, 12374807
- CD40: ExTRI2, TRRUST, DoRothEA_A (64 up, 5 down); PMID 19164127, 9733827, 11027342, 11313274, 17031478, 19118532, 11751910, 11830590 and 56 more
- CD40LG: ExTRI2, HTRI, TRRUST, TFactS, DoRothEA_A (21 up, 0 down); PMID 11751888, 11160303, 11529914, 21243522, 12738634, 17567982, 16099873, 23999542 and 11 more
- CD44: ExTRI2 (23 up, 1 down); PMID 23226410, 25184276, 26918621, 25094049, 18600306, 36982699, 26987843, 10429136 and 19 more
- CD46: ExTRI2 (4 up, 0 down); PMID 22293503, 14512080, 23647513
- CD47: ExTRI2 (5 up, 0 down); PMID 25902734, 36414917, 35314680, 18812189, 12411322, 34512146
- CD48: ExTRI2; PMID 7815555
- CD55: ExTRI2 (11 up, 1 down); PMID 37249005, 23152895, 36741376, 14511240, 11564806, 22293503, 18579524
- CD58: ExTRI2, TRRUST, DoRothEA_A (2 up, 0 down); PMID 9733827, 35625673
- CD59: ExTRI2 (5 up, 0 down); PMID 24338025, 34956875, 26204229
- CD68: ExTRI2; PMID 37418784
- CD69: ExTRI2, TRRUST, TFactS, DoRothEA_A (24 up, 1 down); PMID 10480634, 21990950, 23546309, 29663362, 23285252, 21777379, 9580241, 21177920 and 6 more
- CD74: ExTRI2, HTRI, TRRUST, DoRothEA_A; PMID 8164652, 29476963, 37335371, 23736979
- CD79A: ExTRI2 (2 up, 0 down); PMID 11369700, 21985363, 32616919
- CD80: ExTRI2, TRRUST, TFactS, SIGNOR, DoRothEA_A (45 up, 2 down); PMID 11359799, 12860928, 35597525, 15147565, 24107715, 30072102, 10910920, 8642282 and 32 more
- CD83: ExTRI2, TRRUST, TFactS, DoRothEA_A (20 up, 1 down); PMID 19164127, 12182451, 11275263, 18755511, 10910920, 12857898, 26129803, 23339870 and 9 more
- CD86: ExTRI2, TRRUST, TFactS, DoRothEA_A (47 up, 2 down); PMID 15895390, 15949284, 18929846, 19164127, 10586028, 12603604, 10910920, 19043204 and 37 more
- CD8A (CD8 subunit alpha): ExTRI2 (2 up, 1 down); PMID 28193872, 38046568, 28760660
- CDA: ExTRI2; PMID 31932498
- CDC25B: ExTRI2; PMID 17452529
- CDC40: ExTRI2 (2 up, 0 down); PMID 27349221
- CDH11: ExTRI2 (2 up, 0 down); PMID 30987656, 21798287
- CDH13: ExTRI2; PMID 12221085
- CDH2: ExTRI2 (11 up, 4 down); PMID 16132038, 34445544, 27775688, 37394155, 23824089, 28107418, 30621631, 20068166 and 6 more
- CDH5: ExTRI2 (4 up, 3 down); PMID 31396656, 38003272, 32426871, 21629247, 34922602, 29390073
- CDK1: ExTRI2 (9 up, 0 down); PMID 33707466, 36681899, 30628717, 25573280, 28222396, 20812379, 31693889, 30320402 and 1 more
- CDK2: ExTRI2 (7 up, 1 down); PMID 21769424, 30289175, 28127258, 18160626, 36283853, 18336468
- CDK4: ExTRI2, TRRUST, DoRothEA_A (12 up, 1 down); PMID 18425349, 24296733, 15699216, 36254600, 27668411, 34017419, 23559092, 28127258 and 5 more
- CDK6: ExTRI2 (4 up, 2 down); PMID 36254600, 15176996, 18504428, 32645343, 28127258
- CDKN1A: ExTRI2, TRRUST (47 up, 17 down); PMID 18954936, 29622796, 11973611, 12963987, 21832251, 10825242, 23824821, 15659839 and 62 more
- CDKN1C: ExTRI2; PMID 36283853
- CDKN2A: ExTRI2 (2 up, 1 down); PMID 24213573, 24025864, 20887552, 36283853, 27110300
- CDKN2B-AS1: ExTRI2; PMID 31691869, 31639408, 33979709, 34658787, 33093650, 36463340
- CDKN2C: ExTRI2; PMID 31853279, 36283853
- CDX1: ExTRI2 (2 up, 0 down); PMID 22749770, 15894614
- CDX2 (caudal type homeobox 2): ExTRI2, NTNU Curated (20 up, 2 down); PMID 16618413, 20303354, 12360479, 20443907, 24814920, 25427631, 20436219, 28460480 and 7 more
- CEACAM1: ExTRI2, TRRUST (8 up, 0 down); PMID 11306560, 30778796, 11751883
- CEBPA: ExTRI2, TFactS (4 up, 0 down); PMID 21346255, 19380823
- CEBPD (CCAAT enhancer binding protein delta): ExTRI2 (4 up, 0 down); PMID 17965828, 19800021, 12736252
- CELF2: ExTRI2; PMID 25870297
- CEMIP: ExTRI2 (6 up, 0 down); PMID 22970280, 33473125, 32365591, 25366117
- CFB: ExTRI2, TFactS (7 up, 0 down); PMID 2174104, 26984954, 19273909, 29759145, 20413727, 22526919, 26889043
- CFD: ExTRI2; PMID 26687459
- CFHR1: ExTRI2; PMID 35527665
- CFI: ExTRI2, TRRUST; PMID 10630630
- CFLAR (CASP8 and FADD like apoptosis regulator): ExTRI2, TRRUST, DoRothEA_A (76 up, 12 down); PMID 15750764, 15986355, 19343319, 15723831, 18222423, 28485511, 11359904, 21219576 and 102 more
- CFTR: ExTRI2, TRRUST, TFactS, DoRothEA_A (9 up, 0 down); PMID 11114294, 11278608, 24901709, 23640294
- CH25H: ExTRI2 (2 up, 0 down); PMID 34551004, 31083674
- CHGA: ExTRI2 (2 up, 1 down); PMID 37935328, 37246623
